A molecular map in Homo sapiens.

Steps:
1. GFAP [lyososme] => GFAP {phosphorylated} [lyososme] (catalysed by AKT1 {phosphorylated}; PMID 21282471, 31652893, 26436591)
2. SNCA => SNCA [lyososme] (catalysed by GBA, GBA_mutated; PMID 21282471)
3. SNCA [lyososme] => (degraded) (PMID 21282471)
4. AKT1 => AKT1 {phosphorylated} (catalysed by MTOR complex 2; PMID 31652893, 26436591)
5. AKT1 {phosphorylated} => AKT1 (catalysed by PHLPP1 [lyososme]; PMID 31652893, 26436591)
6. PHLPP1 => PHLPP1 [lyososme] (transport; catalysed by RAC1; PMID 31652893, 26436591)
7. Protein_KFERQ motif:HSPA8 [cytosol] activates Substrate:HSPA8 (PMID 2799391, 2103896)
8. Substrate:HSPA8:LAMP2 [cytosol] activates Substrate:HSPA8:LAMP2 [lyososme] (PMID 8662539, 11208145, 2799391)
9. Substrate:HSPA8:LAMP2 [lyososme] activates HSPA8 (PMID 18644871)
10. Substrate:HSPA8:LAMP2 [lyososme] activates Substrate:LAMP2 [lyososme] (PMID 18644871)
11. Substrate:LAMP2:HSP90 [cytosol] activates Substrate:LAMP2:HSP90 [lyososme] (PMID 18927485)
12. Substrate:LAMP2:HSP90:GFAP [cytosol] activates Substrate:LAMP2:HSP90:GFAP [lyososme] (PMID 20797626)
13. HSPA8:Substrate:LAMP2:HSP90:GFAP [cytosol] activates Substrate:LAMP2:HSP90:GFAP [lyososme] (PMID 9151685, 9038169)
14. Substrate:LAMP2:HSP90:GFAP [lyososme] activates Substrate:HSPA8 [lyososme] (PMID 9151685, 9038169)
15. Substrate:LAMP2:HSP90:GFAP [lyososme] activates LAMP2:HSP90:GFAP [lyososme] (PMID 9151685, 9038169)
16. Substrate:HSPA8 [lyososme] activates Protein_KFERQ motif [lyososme] (PMID 9038169, 9151685)
17. Substrate:HSPA8 [lyososme] activates HSPA8 [lyososme] (PMID 9038169, 9151685)
18. Protein_KFERQ motif [lyososme] => (degraded) (PMID 9151685, 9038169)
19. Protein_KFERQ motif [lyososme] activates degradation of substrate [lyososme] (PMID 9151685, 9038169)
20. LAMP2:HSP90:GFAP:GFAP [cytosol] activates LAMP2:HSP90:GFAP:pGFAP [lyososme] (PMID 21282471)
21. LAMP2:HSP90:GFAP:pGFAP [lyososme] activates GFAP:pGFAP [lyososme] (PMID 21282471)
22. LAMP2:HSP90:GFAP:pGFAP [lyososme] activates LAMP2:HSP90 [lyososme] (PMID 21282471)
23. LAMP2:HSP90 [lyososme] activates LAMP2 [lyososme] (PMID 18644871)
24. LAMP2:HSP90 [lyososme] activates HSP90 [lyososme] (PMID 18644871)
25. EEF1A1:GTP [cytosol] activates EEF1A1:GTP (PMID 21282471)
26. SNCA:LAMP2 [cytosol] activates SNCA:LAMP2 [lyososme] (PMID 28066181)
27. SNCA:LAMP2 [lyososme] inhibits Substrate:HSPA8:LAMP2 [lyososme] (PMID 28066181)

Genes: HSPA8, HSP90AA1, HSP90AB1, GFAP, EEF1A1, SNCA, GBA1, AKT1, MLST8, MTOR, PRR5, RICTOR, PHLPP1, RAC1

Small molecules and drugs: GTP

Outcomes and processes: degradation of substrate

Map: Cheparon mediated autophagy
Atlas of Inflammation Resolution.